# (Gal)1 (GalNAc)1 (GlcNAc)1 (Ser/Thr)1
KEGG glycan G00025

Properties:
  Mass: 568.5 (Ser/Thr)
  Composition: (Gal)1 (GalNAc)1 (GlcNAc)1 (Ser/Thr)1

Pathways:
  Mucin type O-glycan biosynthesis (map00512)
  Metabolic pathways (map01100)

Modules:
  O-glycan biosynthesis, mucin type core (M00056)

Comment:
  Same as: C04902

References:
  Wu AM. Carbohydrate structural units in glycoproteins and polysaccharides as important ligands for Gal and GalNAc reactive lectins. J Biomed Sci 10:676-88 (2003) PMID:14631106
